Flavonoids (cpd27075) in ModelSEED biochemistry

Synonyms: a flavonoid

MetaCyc Flavonoids

Formed in:
- H2O + a flavonoid beta-D-glucoside <=> D-Glucose + Flavonoids (rxn59633)
Consumed in:
- NADPH + O2 + H+ + Flavonoids <=> H2O + NADP + 3prime-Hydroxy-Flavonoids (rxn19707, EC 1.14.13.21)
- NADPH + O2 + Flavonoids <=> H2O + NADP + 3-Hydroxy-Flavonoids (rxn27857, EC 1.14.13.21)
- O2 + Reduced flavin + Flavonoids <=> H2O + Flavin (rxn45510)